Relations of Homo sapiens ZNF232-AS1 in Comparative Toxicogenomics Database, through Pathway Commons

ZNF232-AS1 is affected by acrylamide [PMID 32763439]; aristolochic acid A [PMID 33212167]; methylarsonous acid [PMID 23487506].